(3R)-beta-phenylalanine:CoA ligase (AMP-forming)
KEGG reaction R13496

## Equation
ATP + L-beta-Phenylalanine + CoA <=> AMP + Diphosphate + beta-Phenylalanoyl-CoA

## Compounds
ATP (C00002, C10H16N5O13P3)
CoA (C00010, C21H36N7O16P3S)
Diphosphate (C00013, H4P2O7)
AMP (C00020, C10H14N5O7P)
beta-Phenylalanoyl-CoA (C16833, C30H45N8O17P3S)
L-beta-Phenylalanine (C20487, C9H11NO2)

## Pathways
Diterpenoid biosynthesis (map00904)
Biosynthesis of secondary metabolites (map01110)

## Enzymes
(3R)-beta-phenylalanine---CoA ligase (EC 6.2.1.78)

## Orthologs
(3R)-beta-phenylalanine---CoA ligase / medium-chain acyl-CoA ligase (K28328)
(3R)-beta-phenylalanine---CoA ligase (PCL, K28367)

## Comment
two-step reaction (see R13497+R13498)
